Pathway: L-lysine biosynthesis via DAP pathway
Organism: Yersinia pestis (strain Pestoides F)

Class: Amino-acid biosynthesis

Sub-pathway: (S)-tetrahydrodipicolinate from L-aspartate
Step 3 of 4: 4-hydroxy-tetrahydrodipicolinate synthase, gene dapA (YPDSF_2167), UniProt A4TMN2, EC 4.3.3.7
  L-aspartate 4-semialdehyde + pyruvate = (2S,4S)-4-hydroxy-2,3,4,5-tetrahydrodipicolinate + H2O + H(+) [RHEA:34171]
  Location: Cytoplasm
  Function: Catalyzes the condensation of (S)-aspartate-beta-semialdehyde [(S)-ASA] and pyruvate to 4-hydroxy-tetrahydrodipicolinate (HTPA).
  Evidence for the pathway: by sequence model
Step 4 of 4: 4-hydroxy-tetrahydrodipicolinate reductase, gene dapB (YPDSF_3153), UniProt A4TQE9, EC 1.17.1.8
  (S)-2,3,4,5-tetrahydrodipicolinate + NAD(+) + H2O = (2S,4S)-4-hydroxy-2,3,4,5-tetrahydrodipicolinate + NADH + H(+) [RHEA:35323]
  (S)-2,3,4,5-tetrahydrodipicolinate + NADP(+) + H2O = (2S,4S)-4-hydroxy-2,3,4,5-tetrahydrodipicolinate + NADPH + H(+) [RHEA:35331]
  Location: Cytoplasm
  Evidence for the pathway: by sequence model

Sub-pathway: LL-2,6-diaminopimelate from (S)-tetrahydrodipicolinate (succinylase route)
Step 1 of 3: 2,3,4,5-tetrahydropyridine-2,6-dicarboxylate N-succinyltransferase, gene dapD (YPDSF_1672), UniProt A4TL95, EC 2.3.1.117
  (S)-2,3,4,5-tetrahydrodipicolinate + succinyl-CoA + H2O = (S)-2-succinylamino-6-oxoheptanedioate + CoA [RHEA:17325]
  Location: Cytoplasm
  Evidence for the pathway: by sequence model
Step 3 of 3: Succinyl-diaminopimelate desuccinylase, gene dapE (YPDSF_2158), UniProt A4TMM3, EC 3.5.1.18
  N-succinyl-(2S,6S)-2,6-diaminopimelate + H2O = (2S,6S)-2,6-diaminopimelate + succinate [RHEA:22608]
  Cofactors: Zn(2+), Co(2+)
  Evidence for the pathway: by sequence model

Sub-pathway: DL-2,6-diaminopimelate from LL-2,6-diaminopimelate
Step 1 of 1: Diaminopimelate epimerase, gene dapF (YPDSF_3462), UniProt A4TRA3, EC 5.1.1.7
  (2S,6S)-2,6-diaminopimelate = meso-2,6-diaminopimelate [RHEA:15393]
  Location: Cytoplasm
  Evidence for the pathway: by sequence model
